Transcription factor: BHLHE23 (basic helix-loop-helix family member e23)
Species: Homo sapiens
Database: CollecTRI
Content: signed transcription factor to target gene interactions collected from curated and text-mined resources

Targets with no sign in the literature, counted as activated by default (3):
- INS (insulin): ExTRI; PMID 11863370
- ITGB4 (integrin subunit beta 4): ExTRI; PMID 18940803
- TUBB3 (tubulin beta 3 class III): ExTRI; PMID 23878399, 8011555
